Organism: Opitutus terrae (strain DSM 11246 / JCM 15787 / PB90-1)

Sub-pathway: N(2)-acetyl-L-ornithine from L-glutamate
Step 2 of 4: Acetylglutamate kinase, gene argB (Oter_0691), UniProt B1ZUD7, EC 2.7.2.8
  N-acetyl-L-glutamate + ATP = N-acetyl-L-glutamyl 5-phosphate + ADP [RHEA:14629]
  Location: Cytoplasm
  Function: Catalyzes the ATP-dependent phosphorylation of N-acetyl-L-glutamate.
  Evidence for the pathway: by sequence model

Pathway: L-arginine biosynthesis (amino-acid biosynthesis) in Opitutus terrae (strain DSM 11246 / JCM 15787 / PB90-1).
